Reaction: UDP + IV4-alpha-Gal-Gb4Cer = Globoside + UDP-D-galactose
Not balanced or not checked.
Compounds:
- UDP (MNXM1102130; keggG:G10619)
- IV4-alpha-Gal-Gb4Cer (MNXM164855; keggG:G11492)
- Globoside (MNXM736490; keggG:G00094)
- UDP-D-galactose (MNXM741191; keggG:G10609)

The same reaction in each source database:
- KEGG: UDP-D-galactose + Globoside <=> UDP + IV4-alpha-Gal-Gb4Cer

Names: lactosylceramide 4-alpha-galactosyltransferase
EC numbers: 2.4.1.228 (lactosylceramide 4-alpha-galactosyltransferase)
Source identifiers: KEGG R11376
MetaNetX MNXR114673
